Neuron-specific SWI/SNF ATP-dependent chromatin remodeling complex, ARID1A-SMARCA4 variant
Organism: Homo sapiens
Complex Portal accession: CPX-1216
Also called: neuron-specific BAF ATP-dependent chromatin remodeling complex; neuron-specific SWI/SNF ATP-dependent chromatin remodelling complex; neuron-specific Brahma complex; neuron-specific SWI/SNF complex; neuron-specific SWItch/Sucrose Non-Fermentable complex; neuron-specific BAF complex; neuron-specific BRG1-associated factors complex; neuron-specific BRM-associated factors complex; neuron-specific mSWI/SNF complex; nBAF complex

An ATP-dependent chromatin remodeling complex which is recruited to tissue- and lineage-specific promoters and enhancers of target genes and then alters chromatin structure. The precise process is undefined but the complex appears to reduce the superhelicity of the promoter region DNA around nucleosomes and may produce short DNA loops that are detached from the the nucleosomes, enabling access to the promoter region for a range of transcription factors and the pre-initiation complex (PIC). The complex also plays a role in double-strand break and nucleotide excision repair mechanisms and in the decatenation of newly replicated sister chromatids, a requirement for proper chromosome segregation during mitosis. Also targeted to chromatin by phosphatidylinositol-4,5-bisphosphate which promotes the complex binding to actin filaments. The complex additionally interacts with a range of nuclear receptors and the vitamin D receptor (VDR, P11473) via SMARCD subunits. The neuron-specific SWI/SNF complex is critical for the proliferation of post-mitotic neurons and regulates genes specific for dendritic growth by binding tightly with CREST (O75177). In this variant of the complex transcriptional repression is probably driven by the presence of the ARID1A subunit. During neural development a switch from a progenitor to a post-mitotic chromatin remodeling mechanism occurs as neurons exit the cell cycle and become committed to their adult state. This process requires a switch of two subunits: ACTL6A (O96019) is replaced by ACTL6B and PHF10 (Q8WUB8) replaced by DPF1 or DPF3 in neuron-specific SWI/SNF complexes. The SWI/SNF complexes have been reported as consisting of 8 to 14 subunits. It is likely that the two ATPases, SMARCA2/BRM (CPX-1202) and SMARCA4/BRG1 (this complex) do not co-occur in the same complex. SMARCD1 (BAF60A) and SMARCD3 (BAF60C) as well as DPF1 and DPF3 also may not co-occur. Mutations in several subunits affect tissue and developmental processes such as nervous system and cardiac development and maintenance of pluripotency resulting in tumorigenesis or the development of intellectual disorders.

Properties: MW approximately 2 MDa. May contain 2 instances of each subunit as calculated total MW for all subunits is approximately 1 MDa. While the complex is recruited to chromatin by lineage-specific transcription factors it also binds directly to the DNA via several of its subunits, such as ARID1A, SMARCB1 and SMARCE1. SMARCE1 also has DNA binding-bending activity. DPF3 specifically binds acetylated histones 3 and 4: H3K14ac, H3K9ac, H4K5ac, h4K8ac, H4K12ac and H4K16ac.

Gene Ontology: double-stranded DNA binding (GO:0003690); ATPase activity (GO:0016887); chromatin (GO:0000785); regulation of mitotic metaphase/anaphase transition (GO:0030071); ATP binding (GO:0005524); DNA binding, bending (GO:0008301); phosphatidylinositol-4,5-bisphosphate binding (GO:0005546); positive regulation of cell differentiation (GO:0045597); regulation of transcription from RNA polymerase II promoter (GO:0006357); regulation of G0 to G1 transition (GO:0070316); regulation of G1/S transition of mitotic cell cycle (GO:2000045); positive regulation of double-strand break repair (GO:2000781); regulation of nucleotide-excision repair (GO:2000819); nBAF complex (GO:0071565); chromatin remodeling (GO:0006338); ATPase-dependent chromatin remodeler activity (GO:0140658)

Components:
ARID1A (AT-rich interactive domain-containing protein 1A, UniProt O14497)
ACTL6B (Actin-like protein 6B, UniProt O94805)
SMARCA4 (SWI/SNF-related matrix-associated actin-dependent regulator of chromatin subfamily A member 4, UniProt P51532)
ACTB (Actin, cytoplasmic 1, UniProt P60709)
SMARCB1 (SWI/SNF-related matrix-associated actin-dependent regulator of chromatin subfamily B member 1, UniProt Q12824)
SMARCD3 (SWI/SNF-related matrix-associated actin-dependent regulator of chromatin subfamily D member 3, UniProt Q6STE5)
SMARCC2 (SWI/SNF complex subunit SMARCC2, UniProt Q8TAQ2)
DPF1 (Zinc finger protein neuro-d4, UniProt Q92782)
DPF3 (Zinc finger protein DPF3, UniProt Q92784)
SMARCC1 (SWI/SNF complex subunit SMARCC1, UniProt Q92922)
SMARCE1 (SWI/SNF-related matrix-associated actin-dependent regulator of chromatin subfamily E member 1, UniProt Q969G3)
SMARCD1 (SWI/SNF-related matrix-associated actin-dependent regulator of chromatin subfamily D member 1, UniProt Q96GM5)

Disease: Coffin-Siris syndrome (CSS) [MONDO:0015452]: a rare congenital multi-systemic genetic disorder characterized by aplasia or hypoplasia of the distal phalanx or nail of the fifth digit, developmental delay, intellectual disability, coarse facial features, and other variable clinical manifestations.; Intellectual disability-sparse hair-brachydactyly syndrome [MONDO:0011053]: a very rare condition of unknown etiology consisting of short stature, hypotrichosis, brachydactyly with cone-shaped epiphyses, epilepsy and severe mental delay. After the initial delineation of this syndrome by Nicolaides and Baraitser in 1993, only five more patients were published in the literature up to now.; Cancer [MONDO:0004992]: a variety of mutations in several subunits can cause a wide range of cancers. Mutations in the BGM homologue BRG1 (P51532) are particularly linked to tumorigenesis.
EC: 3.6.4
PDB structures: 5gjk
Evidence: biological system reconstruction evidence based on inference from background scientific knowledge used in manual assertion (ECO:0005547)
References: PMID 23644491, PMID 11073988, PMID 9843504, PMID 28408647, PMID 10884406, PMID 9845365, PMID 12620226, PMID 11790558, PMID 18809673